T-box(Ile) regulon
Chloroflexus aggregans DSM 9485, RegPrecise 3

Biological process: Amino acid metabolism
Effector: Ile-tRNA
Regulator family: RF00230
Regulog: T-box(Ile) - Chloroflexia
Regulator type: RNA regulatory element
Size: 1 genes in 1 operons
Method: comparative genomics reconstruction; positions are relative to the first gene's start codon

Regulated operons:
Operon ileS
  Element: CAACGGCGATGACGG... at -309 (score 69.7)
  ileS (Cagg_0718): Isoleucyl-tRNA synthetase (EC 6.1.1.5)
